MNXR123861: reaction in the MetaNetX namespace

Reaction: indole-3-carbinonium ion + H2O = indole-3-methanol
Not balanced or not checked.

The same reaction in each source database:
- MetaCyc RXNQT-4352: indole-3-carbinonium ion + H2O => indole-3-carbinol + H+
- ModelSEED rxn41810: H2O + H+ + indole-3-carbinonium ion = indole-3-carbinol
